Ortholog: cytochrome P450 family 89 subfamily A
KEGG ortholog K24184
Symbol: CYP89A
EC: 1.14.-.-

[Functional classification]
- KEGG Orthology (KO) > Brite Hierarchies > Protein families: metabolism > Cytochrome P450
- Cytochrome P450 > Cytochrome P450, plant type > CYP89 family

[Genes in model organisms]
- Arabidopsis thaliana (thale cress): CYP89A2, CYP89A7, CYP89A6, CYP89A5, AT2G12190, CYP89A3
- Oryza sativa japonica (Japanese rice): 107276313, 107277133, 107277903, 4334992, 4340915, 4344671, 4348078, 4349105, 4349111, 4349112, 4349113

[References]
- Courtney KJ et al. The Electronic Plant Gene Register: Cloning and Sequencing of a Cytochrome P450, CYP89, from Arabidopsis thaliana (Accession No. U61231). Plant Physiol 112:445-446 (1996) PMID:12226401 [CYP89A2]
